MI‐related subpathways where key nodes are annotated
ce‐Subpathway: Identification of ceRNA‐mediated subpathways via joint power of ceRNAs and pathway topologies. Chenchen Feng, et al. J Cell Mol Med. 2019 Feb;23(2):967-984. PMC6349186, F5

The MI‐related subpathways where key nodes are annotated. A, Plot of key MI‐related subpathway (path:04722_6) belongs to neurotrophin signalling pathway; B, Plot of key MI‐related subpathway (path:04510_2) belongs to Focal adhesion. Key ceRNAs are shown with red ellipse; key DE genes are shown with yellow border

Possible Homo sapiens genes, matched automatically to the figure's text: CRK, FRS2, GRB2, NGF, BDNF, GAB1, IRS1, BAD, BAX, RHOA, VASP, ILK, SRC, PTEN, CDC42, ELK1, SHE
Possible Mus musculus genes, matched automatically to the figure's text: Crk, Frs2, Grb2, ras, cab, Ngf, Bdnf, sho, Gab1, Irs1, Fasl, Bad, Bax, Rhoa, Vasp, Pdk1, fa, Ilk, Src, Pten, Cdc42, Fyn, Elk1, Eo, She
